Reaction: ATP + L-Sorbose <-> ADP + L-Sorbose 1-phosphate (SABIO-RK)

Homo sapiens: ketohexokinase (EC 2.7.1.3), KHK (P50053). Source: Properties of normal and mutant recombinant human ketohexokinases and implications for the pathogenesis of essential fructosuria (PMID 12941785).
  ATP + L-Sorbose => ADP + L-Sorbose 1-phosphate; rate law Michaelis-Menten; recombinant; pH 7, 25 °C; Km(L-Sorbose) 0.0193 ± 0.0035 M, kcat 5.2 ± 0.1 s^-1, concentration(ATP) 0.005 M
  L-Sorbose + ATP => ADP + L-Sorbose 1-phosphate; rate law Michaelis-Menten; recombinant; pH 7, 25 °C; kcat 6.5 ± 0.4 s^-1, Km(L-Sorbose) 0.0058 ± 0.0008 M, concentration(ATP) 0.005 M
Rattus norvegicus: ketohexokinase (EC 2.7.1.3).
  ATP + L-Sorbose => ADP + L-Sorbose 1-phosphate; rate law Michaelis-Menten; pH 7.5, 25 °C; concentration(L-Sorbose) 0.0005 to 0.025 M, Km(L-Sorbose) 0.0017 M, Vmax 0.000205 mol s^-1 g^-1, concentration(ATP) 0.015 M